Ortholog: peroxisomal membrane protein 28/29
KEGG ortholog K28906
Symbol: PEX28_29

Pathways:
- Peroxisome - yeast (map04149)
